A compound

[Properties]
* Formula: C11H9O2R

[Reactions]
* Vitamin K + NADH + H+ <=> this compound + NAD+ (R03643, EC 1.6.5.2)

The compound described above: Reduced Vitamin K
KEGG compound C05850
Also called: Vitamin K hydroquinone

[Comment]
* Generic compound in reaction hierarchy

[Cross-references]
* PubChem: 8143
* ChEBI: 8784
